One subsystem of OptFlux repository model iYali4, a genome-scale metabolic model of Yarrowia lipolytica CLIB122: 6 reactions and 5 genes.

1. galactokinase, EC 2.7.1.6
   ATP_C10H16N5O13P3 + D-galactose_C6H12O6 → H+_p+1 + ADP_C10H15N5O10P2 + alpha-D-galactose 1-phosphate_C6H11O9P  (cytoplasm)
   Genes: YALI0C13090g

2. galactose-1-phosphate uridylyltransferase, EC 2.7.7.10
   H+_p+1 + UTP_C9H15N2O15P3 + alpha-D-galactose 1-phosphate_C6H11O9P → diphosphate_H4O7P2 + UDP-D-galactose_C15H24N2O17P2  (cytoplasm)
   Genes: YALI0F23947g

3. UTP-glucose-1-phosphate uridylyltransferase, EC 2.7.7.9
   H+_p+1 + UTP_C9H15N2O15P3 + D-glucose 1-phosphate_C6H13O9P ⇌ UDP-D-glucose_C15H22N2O17P2 + diphosphate_H4O7P2  (cytoplasm)
   Genes: YALI0A02310g

4. UDPglucose 4-epimerase, EC 5.1.3.2
   UDP-D-glucose_C15H22N2O17P2 ⇌ UDP-D-galactose_C15H24N2O17P2  (cytoplasm)
   Genes: YALI0E26829g

5. UDPglucose--hexose-1-phosphate uridylyltransferase, EC 2.7.7.12
   UDP-D-glucose_C15H22N2O17P2 + alpha-D-galactose 1-phosphate_C6H11O9P ⇌ UDP-D-galactose_C15H24N2O17P2 + D-glucose 1-phosphate_C6H13O9P  (cytoplasm)
   Genes: YALI0F23947g

6. sucrose hydrolyzing enxyme, EC 3.2.1.48
   H2O_H2O + sucrose_C12H22O11 → D-glucose_C6H12O6 + D-fructose_C6H12O6  (extracellular)
   Genes: YALI0E26719g

Subsystem: Galactose metabolism